EC 1.3.1 (BRENDA)
BRENDA pathways: 3-phenylpropionate degradation; CO2 fixation in Crenarchaeota
KEGG pathways: Biosynthesis of secondary metabolites; Biosynthesis of unsaturated fatty acids; Chlorocyclohexane and chlorobenzene degradation; Fatty acid biosynthesis; Isoflavonoid biosynthesis; Microbial metabolism in diverse environments; Polycyclic aromatic hydrocarbon degradation; Propanoate metabolism; Steroid biosynthesis; Steroid hormone biosynthesis; Tryptophan metabolism
MetaCyc pathways: 10-methylstearate biosynthesis; 24-epi-campesterol, fucosterol, and clionasterol biosynthesis (diatoms); 3-chlorobenzoate degradation I (via chlorocatechol); 3-hydroxypropanoate cycle; 3-hydroxypropanoate/4-hydroxybutanate cycle; 3-phenylpropanoate degradation; 7-dehydroporiferasterol biosynthesis; Amaryllidacea alkaloids biosynthesis; L-tryptophan degradation XI (mammalian, via kynurenine); acrylate degradation II; actinorhodin biosynthesis; androstenedione degradation I (aerobic); androstenedione degradation II (anaerobic); antimycin biosynthesis; daidzin and daidzein degradation; dechlorogriseofulvin biosynthesis; detoxification of reactive carbonyls in chloroplasts; diazepinomicin biosynthesis; ecdysone and 20-hydroxyecdysone biosynthesis; ergosterol biosynthesis II; glyoxylate assimilation; griseofulvin biosynthesis; indolmycin biosynthesis; justicidin B biosynthesis; mycolate biosynthesis; octanoyl-[acyl-carrier protein] biosynthesis (mitochondria, yeast); palmitate biosynthesis III; petroselinate biosynthesis; phthalate degradation (aerobic); phytosterol biosynthesis (plants); phytyl diphosphate biosynthesis; pterocarpan phytoalexins modification (maackiain, medicarpin, pisatin, phaseollin); raspberry ketone biosynthesis; rifamycin B biosynthesis; stearate biosynthesis I (animals); stearate biosynthesis II (bacteria and plants); sterigmatocystin biosynthesis; tetradecanoate biosynthesis (mitochondria); validamycin biosynthesis; vestitol and sativan biosynthesis